Fatty acid biosynthesis in Staphylococcus aureus
Subsystem of Staphylococcus aureus N315 (BioModels MODEL2007150001), a genome-scale metabolic model of Staphylococcus aureus. It holds 33 reactions and 11 genes.
The model assigns no subsystems; reactions are grouped by the KEGG pathway of their KEGG reaction, so a group may be only a fragment of its pathway.

reaction | equation | compartment | EC | gene rule | PMID
R04533: (3R)-3-Hydroxybutanoyl-[acyl-carrier protein]:NADP+ oxidoreductase | (3R)-3-Hydroxybutanoyl-[acyl-carrier protein] + NADP+ <=> Acetoacetyl-[acp] + NADPH | cytosol | 1.1.1.100, 1.1.1.-, 2.3.1.85, 2.3.1.86 | SA1074 or SA1123 | -
R04355: Acyl-[acyl-carrier-protein]:malonyl-[acyl-carrier-protein] | Acetyl-[acyl-carrier protein] + Malonyl-[acyl-carrier protein] <=> Acetoacetyl-[acp] + CO2 + Acyl-carrier protein | cytosol | 2.3.1.41, 2.3.1.85, 2.3.1.86, 2.3.1.179 | SA0843 | -
R01626: malonyl-ACP:[acyl-carrier-protein] transferase | Malonyl-CoA + Acyl-carrier protein <=> CoA + Malonyl-[acyl-carrier protein] | cytosol | 2.3.1.39, 2.3.1.85, 2.3.1.86, 2.3.1.- | SA1073 | -
R04726: dodecanoyl-[acyl-carrier-protein]:malonyl-[acyl-carrier-protein] | Dodecanoyl-[acyl-carrier protein] + Malonyl-[acyl-carrier protein] <=> 3-Oxotetradecanoyl-[acp] + CO2 + Acyl-carrier protein | cytosol | 2.3.1.41, 2.3.1.85, 2.3.1.86, 2.3.1.179 | SA0843 | -
R01624: acetyl-CoA:[acyl-carrier-protein] S-acetyltransferase | Acetyl-CoA + Acyl-carrier protein <=> CoA + Acetyl-[acyl-carrier protein] | cytosol | 2.3.1.38, 2.3.1.85, 2.3.1.86, 2.3.1.- | - | -
R04952: butyryl-[acyl-carrier protein]:malonyl-[acyl-carrier-protein] | Butyryl-[acp] + Malonyl-[acyl-carrier protein] <=> 3-Oxohexanoyl-[acp] + CO2 + Acyl-carrier protein | cytosol | 2.3.1.41, 2.3.1.85, 2.3.1.86, 2.3.1.179 | SA0843 | -
R04957: hexanoyl-[acyl-carrier protein]:malonyl-[acyl-carrier-protein] | Hexanoyl-[acp] + Malonyl-[acyl-carrier protein] <=> 3-Oxooctanoyl-[acp] + CO2 + Acyl-carrier protein | cytosol | 2.3.1.41, 2.3.1.85, 2.3.1.86, 2.3.1.179 | SA0843 | -
R04960: Octanoyl-[acyl-carrier protein]:malonyl-[acyl-carrier-protein] | Octanoyl-[acp] + Malonyl-[acyl-carrier protein] <=> 3-Oxodecanoyl-[acp] + CO2 + Acyl-carrier protein | cytosol | 2.3.1.41, 2.3.1.85, 2.3.1.86, 2.3.1.179 | SA0843 | -
R04963: Decanoyl-[acyl-carrier protein]:malonyl-[acyl-carrier-protein] | Decanoyl-[acp] + Malonyl-[acyl-carrier protein] <=> 3-Oxododecanoyl-[acp] + CO2 + Acyl-carrier protein | cytosol | 2.3.1.41, 2.3.1.85, 2.3.1.86, 2.3.1.179 | SA0843 | -
R04968: Tetradecanoyl-[acyl-carrier protein]:malonyl-[acyl-carrier-protein] | Tetradecanoyl-[acp] + Malonyl-[acyl-carrier protein] <=> 3-Oxohexadecanoyl-[acp] + CO2 + Acyl-carrier protein | cytosol | 2.3.1.41, 2.3.1.85, 2.3.1.86, 2.3.1.179 | SA0843 | -
R01706: Oleoyl-[acyl-carrier-protein] hydrolase | Hexadecanoyl-[acp] + H2O <=> Acyl-carrier protein + Hexadecanoic acid | cytosol | 2.3.1.85, 3.1.2.14 | - | -
R01280: Palmitate:CoA ligase (AMP-forming) | ATP + Hexadecanoic acid + CoA <=> AMP + Palmitoyl-CoA + Diphosphate | cytosol | 6.2.1.3 | SA0226 | -
R04543: (3R)-3-Hydroxypalmitoyl-[acyl-carrier-protein]:NADP+ oxidoreductase | (3R)-3-Hydroxypalmitoyl-[acyl-carrier protein] + NADP+ <=> 3-Oxohexadecanoyl-[acp] + NADPH | cytosol | 1.1.1.100, 1.1.1.-, 2.3.1.85, 2.3.1.86 | SA1074 or SA1123 | -
R04964: (3R)-3-Hydroxydodecanoyl-[acyl-carrier-protein]:NADP+ oxidoreductase | (R)-3-Hydroxydodecanoyl-[acp] + NADP+ <=> 3-Oxododecanoyl-[acp] + NADPH | cytosol | 1.1.1.100, 1.1.1.-, 2.3.1.85, 2.3.1.86 | SA1074 or SA1123 | -
R04534: (3R)-3-Hydroxydecanoyl-[acyl-carrier-protein]:NADP+ oxidoreductase | (3R)-3-Hydroxydecanoyl-[acyl-carrier protein] + NADP+ <=> 3-Oxodecanoyl-[acp] + NADPH | cytosol | 1.1.1.100, 1.1.1.-, 2.3.1.85, 2.3.1.86 | SA1074 or SA1123 | -
R04536: (3R)-3-Hydroxyoctanoyl-[acyl-carrier-protein]:NADP+ oxidoreductase | (3R)-3-Hydroxyoctanoyl-[acyl-carrier protein] + NADP+ <=> 3-Oxooctanoyl-[acp] + NADPH | cytosol | 1.1.1.100, 1.1.1.-, 2.3.1.85, 2.3.1.86 | SA1074 or SA1123 | -
R04953: (3R)-3-Hydroxyhexanoyl-[acyl-carrier-protein]:NADP+ oxidoreductase | (R)-3-Hydroxyhexanoyl-[acp] + NADP+ <=> 3-Oxohexanoyl-[acp] + NADPH | cytosol | 1.1.1.100, 1.1.1.-, 2.3.1.85, 2.3.1.86 | SA1074 or SA1123 | -
R04566: (3R)-3-Hydroxytetradecanoyl-[acyl-carrier-protein]:NADP+ | (3R)-3-Hydroxytetradecanoyl-[acyl-carrier protein] + NADP+ <=> 3-Oxotetradecanoyl-[acp] + NADPH | cytosol | 1.1.1.100, 1.1.1.-, 2.3.1.85, 2.3.1.86 | SA1074 or SA1123 | -
R04430: Butyryl-[acyl-carrier protein]:malonyl-CoA | Butyryl-[acp] + NADP+ <=> But-2-enoyl-[acyl-carrier protein] + NADPH + H+ | cytosol | 1.3.1.10, 1.3.1.39, 1.3.1.104, 1.3.1.- | SA0869 | -
R04428: (3R)-3-Hydroxybutanoyl-[acyl-carrier-protein] hydro-lyase | (3R)-3-Hydroxybutanoyl-[acyl-carrier protein] <=> But-2-enoyl-[acyl-carrier protein] + H2O | cytosol | 2.3.1.85, 2.3.1.86, 2.3.1.-, 4.2.1.59 | SA1901 | -
R04725: Dodecanoyl-[acyl-carrier protein]: malonyl-CoA | Dodecanoyl-[acyl-carrier protein] + NADP+ <=> trans-Dodec-2-enoyl-[acp] + NADPH + H+ | cytosol | 1.3.1.10, 1.3.1.39, 1.3.1.104, 1.3.1.- | SA0869 | -
R04965: (3R)-3-Hydroxybutanoyl-[acyl-carrier-protein] hydro-lyase | (R)-3-Hydroxydodecanoyl-[acp] <=> trans-Dodec-2-enoyl-[acp] + H2O | cytosol | 2.3.1.85, 2.3.1.86, 2.3.1.-, 4.2.1.59 | SA1901 | -
R04956: Hexanoyl-[acyl-carrier protein]:oxoacyl- and enoyl-reducing and | Hexanoyl-[acp] + NADP+ <=> trans-Hex-2-enoyl-[acp] + NADPH | cytosol | 1.3.1.10, 1.3.1.39, 1.3.1.104, 1.3.1.- | SA0869 | -
R04954: (3R)-3-Hydroxybutanoyl-[acyl-carrier-protein] hydro-lyase | (R)-3-Hydroxyhexanoyl-[acp] <=> trans-Hex-2-enoyl-[acp] + H2O | cytosol | 2.3.1.85, 2.3.1.86, 2.3.1.-, 4.2.1.59 | SA1901 | -
R04959: Octanoyl-[acyl-carrier protein]:malonyl-CoA | Octanoyl-[acp] + NADP+ <=> trans-Oct-2-enoyl-[acp] + NADPH | cytosol | 1.3.1.10, 1.3.1.39, 1.3.1.104, 1.3.1.- | SA0869 | -
R04537: (3R)-3-Hydroxybutanoyl-[acyl-carrier-protein] hydro-lyase | (3R)-3-Hydroxyoctanoyl-[acyl-carrier protein] <=> trans-Oct-2-enoyl-[acp] + H2O | cytosol | 2.3.1.85, 2.3.1.86, 2.3.1.-, 4.2.1.59 | SA1901 | -
R04962: Decanoyl-[acyl-carrier protein]:malonyl-CoA | Decanoyl-[acp] + NADP+ <=> trans-Dec-2-enoyl-[acp] + NADPH | cytosol | 1.3.1.10, 1.3.1.39, 1.3.1.104, 1.3.1.- | SA0869 | -
R04535: (3R)-3-Hydroxybutanoyl-[acyl-carrier-protein] hydro-lyase | (3R)-3-Hydroxydecanoyl-[acyl-carrier protein] <=> trans-Dec-2-enoyl-[acp] + H2O | cytosol | 2.3.1.85, 2.3.1.86, 2.3.1.-, 4.2.1.59 | SA1901 | -
R04967: Tetradecanoyl-[acyl-carrier protein]:malonyl-CoA | Tetradecanoyl-[acp] + NADP+ <=> trans-Tetradec-2-enoyl-[acp] + NADPH | cytosol | 1.3.1.10, 1.3.1.39, 1.3.1.104, 1.3.1.- | SA0869 | -
R04568: (3R)-3-Hydroxypalmitoyl-[acyl-carrier-protein] hydro-lyase | (3R)-3-Hydroxytetradecanoyl-[acyl-carrier protein] <=> trans-Tetradec-2-enoyl-[acp] + H2O | cytosol | 2.3.1.85, 2.3.1.86, 2.3.1.-, 4.2.1.59 | SA1901 | -
R04970: Hexadecanoyl-[acyl-carrier protein:malonyl-CoA | Hexadecanoyl-[acp] + NADP+ <=> trans-Hexadec-2-enoyl-[acp] + NADPH | cytosol | 1.3.1.10, 1.3.1.39, 1.3.1.104, 1.3.1.- | SA0869 | -
R04544: (3R)-3-Hydroxypalmitoyl-[acyl-carrier-protein] hydro-lyase | (3R)-3-Hydroxypalmitoyl-[acyl-carrier protein] <=> trans-Hexadec-2-enoyl-[acp] + H2O | cytosol | 2.3.1.85, 2.3.1.86, 2.3.1.-, 4.2.1.59 | SA1901 | -
R00742: Acetyl-CoA:carbon-dioxide ligase (ADP-forming) | ATP + Acetyl-CoA + HCO3- <=> ADP + Orthophosphate + Malonyl-CoA | cytosol | 6.4.1.2 | SA1357 or SA1434 or SA1522 or SA1523 | -

Genes: SA1074, SA1123, SA0869, SA1073, SA0843, SA1901, SA0226, SA1357, SA1434, SA1522, SA1523